Reaction: Carbamoyl phosphate + Spermine <-> Phosphate + N-Carbamoylspermine (SABIO-RK)
MetaNetX Reaction: MNXR130370

Enterococcus faecalis: putrescine carbamoyltransferase (EC 2.1.3.6), ptcA (Q837U7). Source: Structure and properties of the putrescine carbamoyltransferase of Streptococcus faecalis (PMID 116850).
  - Carbamoyl phosphate + Spermine => Phosphate + N-Carbamoylspermine; rate law Michaelis-Menten; pH 7, 37 °C; concentration(Carbamoyl phosphate) 1.25e-06 M, Vmax 4.236e-06 mol s^-1 g^-1, Km(Spermine) 0.00035 M
Enterococcus faecalis: putrescine carbamoyltransferase (EC 2.1.3.6), ptcA (Q837U7). Source: Putrescine carbamoyltransferase (Streptococcus faecalis) (PMID 6413820).
  - Carbamoyl phosphate + Spermine => Phosphate + N-Carbamoylspermine; pH 7, 37 °C; concentration(Carbamoyl phosphate) 0.01 M, Km(Spermine) 0.00035 M, concentration(unknown compound) 5 to 10 mg/ml